Curated chemical-gene interactions, Comparative Toxicogenomics Database
Organism: Homo sapiens

The compound results in decreased expression of protein:
- CCNB1, CCNE1, CDC25C, CDK1, CDK2, FADD (PMID 36740148)

The compound results in increased expression of protein:
- CDKN1A, CHEK1, PARP1, RIPK1, RIPK3 (PMID 36740148)

The compound results in increased expression of mRNA:
- CYP1A1, CYP1B1, UGT1A1 (PMID 31621310)
- CYP3A4, NR1I2 (PMID 29933105)

The compound results in decreased activity of protein:
- CYP1A1, CYP1B1 (PMID 10781868)
- CYP1A2 (PMID 21053930)

The compound results in increased phosphorylation of protein:
- MAPK1, MAPK3 (PMID 36740148)

The compound results in increased activity of protein:
- NR1I2 (PMID 25455453)

Interactions in context:
- CYP1A1 protein results in increased metabolism of the compound (PMID 21482471)
- the compound binds to and results in decreased activity of CYP1B1 protein (PMID 21053930)
- CYP1B1 protein results in increased metabolism of the compound (PMID 21482471)
- the compound inhibits the reaction [CYP2C9 protein results in increased hydroxylation of Flurbiprofen] (PMID 21053930)
- the compound binds to and results in decreased activity of CYP3A4 protein (PMID 21053930)
- the compound inhibits the reaction [[CYP3A4 protein results in increased oxidation of Midazolam] which results in increased chemical synthesis of 4-hydroxymidazolam] (PMID 21053930)
- the compound promotes the reaction [[CYP3A4 protein results in increased oxidation of Midazolam] which results in increased chemical synthesis of 1-hydroxymethylmidazolam] (PMID 21053930)
- Acetylcysteine inhibits the reaction [the compound results in increased phosphorylation of MAPK1 protein] (PMID 36740148)
- Acetylcysteine inhibits the reaction [the compound results in increased phosphorylation of MAPK3 protein] (PMID 36740148)
- the compound results in increased activity of and results in increased expression of NR1I2 protein (PMID 29933105)
- sulforaphane inhibits the reaction [the compound results in increased activity of NR1I2 protein] (PMID 29933105)

Effects on cell and tissue processes:
- Acetylcysteine inhibits the reaction [the compound results in increased cell death], in Breast, Cell Line, Tumor (PMID 36740148)
- [the compound results in increased expression of RIPK1 protein] which results in increased necroptotic process, in Breast, Cell Line, Tumor (PMID 36740148)
- the compound results in increased necroptotic process, in Breast, Cell Line, Tumor (PMID 36740148)
- benzyloxycarbonylvalyl-alanyl-aspartyl fluoromethyl ketone promotes the reaction [the compound results in increased necroptotic process], in Breast, Cell Line, Tumor (PMID 36740148)
- the compound results in increased necrotic cell death, in Breast, Cell Line, Tumor (PMID 36740148)
- the compound inhibits the reaction [tangeretin results in increased negative regulation of cell population proliferation], in Mammary Glands, Human, Cell Line, Tumor (PMID 29626627)
- the compound results in increased negative regulation of G2/M transition of mitotic cell cycle, in Breast, Cell Line, Tumor (PMID 36740148)
- the compound results in increased negative regulation of mitochondrial membrane potential, in Breast, Cell Line, Tumor (PMID 36740148)
- the compound inhibits the reaction [tangeretin results in increased negative regulation of mitotic cell cycle], in Mammary Glands, Human, Cell Line, Tumor (PMID 29626627)
- the compound results in decreased oxidative demethylation, in Mammary Glands, Human, Cell Line, Tumor (PMID 29626627)
- [the compound results in decreased oxidative demethylation] which results in decreased chemical synthesis of 4'-hydroxytetramethoxyflavone, in Mammary Glands, Human, Cell Line, Tumor (PMID 29626627)
- [the compound results in decreased oxidative demethylation] which results in decreased metabolism of tangeretin, in Mammary Glands, Human, Cell Line, Tumor (PMID 29626627)
- the compound results in increased reactive oxygen species biosynthetic process, in Breast, Cell Line, Tumor (PMID 36740148)
- Acetylcysteine inhibits the reaction [the compound results in increased reactive oxygen species biosynthetic process], in Breast, Cell Line, Tumor (PMID 36740148)

Compound: acacetin (MeSH C023717)
